MNXR199686: reaction in the MetaNetX namespace

Reaction: PMF (MNXM01) [side 1] + Dec-PP-[beta-D-GlcNAc-(1->4)]-MurNAc-L-Ala-gamma-D-Glu-meso-DAP-D-Ala-D-Ala (MNXM12365) [side 2] = PMF (MNXM01) [side 2] + Dec-PP-[beta-D-GlcNAc-(1->4)]-MurNAc-L-Ala-gamma-D-Glu-meso-DAP-D-Ala-D-Ala (MNXM12365) [side 1]
Mass and charge balanced. Transport between compartments.
Compounds:
- PMF (MNXM01; mnx:PMF), H, charge 1, SMILES [H+]
- Dec-PP-[beta-D-GlcNAc-(1->4)]-MurNAc-L-Ala-gamma-D-Glu-meso-DAP-D-Ala-D-Ala (MNXM12365; metacycM:CPD-11998), C90H144N8O28P2, charge -4, SMILES CC(=O)N[C@H]1[C@H](O[C@H]2[C@H](O[C@H](C)C(=O)N[C@@H](C)C(=O)N[C@H](CCC(=O)N[C@@H](CCC[C@@H]([NH3+])C(=O)[O-])C(=O)N[C@H](C)C(=O)N[C@H](C)C(=O)[O-])C(=O)[O-])[C@@H](NC(C)=O)[C@@H](OP(=O)([O-])OP(=O)([O-])OC/C=C(/C)CC/C=C(/C)CC/C=C(/C)CC/C=C(/C)CC/C=C(/C)CC/C=C(/C)CC/C=C(/C)CC/C=C(\C)CC/C=C(\C)CCC=C(C)C)O[C@@H]2CO)O[C@H](CO)[C@@H](O)[C@@H]1O

The same reaction in each source database:
- MetaCyc RXN-22973: Dec-PP-[beta-D-GlcNAc-(1->4)]-MurNAc-L-Ala-gamma-D-Glu-meso-DAP-D-Ala-D-Ala [inside] + H+ [outside] => Dec-PP-[beta-D-GlcNAc-(1->4)]-MurNAc-L-Ala-gamma-D-Glu-meso-DAP-D-Ala-D-Ala [outside] + H+ [inside]
